Curated chemical-gene interactions, Comparative Toxicogenomics Database
Organism: Oryctolagus cuniculus

Effects on cell and tissue processes:
- the compound inhibits the reaction [Adenosine Diphosphate results in increased positive regulation of platelet aggregation], in Blood Platelets (PMID 16177971)

Compound: Panax notoginseng extract (MeSH C519374)
